CUL3-KLHL12 (KLHL12-Cullin-3 ubiquitin ligase)
Signalling relations curated in SPIKE. Organism: Homo sapiens.

Complex with members: CUL3, KLHL12
Downstream: CUL3-KLHL12 inhibits (-) DVL by polyubiquitination [Angers 2006, PMID 16547521]